Tmigd1 (MGI:MGI:1913851)
Organism: Mus musculus
Type: Gene Ontology causal activity model

Annotated activities:
- Tmigd1 has cell adhesion mediator activity [PMID 33129760]
- Tmigd1 has cell adhesion mediator activity; occurs in cell surface; part of cell-cell adhesion [PMID 26342724]
- Tmigd1 acts causally upstream of or within negative regulation of epithelial cell proliferation (occurs in cellular_component; occurs in intestinal epithelial cell) [PMID 33129760]
- Tmigd1 acts causally upstream of or within intestinal epithelial cell maturation [PMID 33129760]
- Tmigd1 acts causally upstream of or within brush border assembly [PMID 33129760]
- Tmigd1 acts causally upstream of or within cell-cell junction organization (occurs in cellular_component; occurs in intestinal epithelial cell) [PMID 33129760]
- Tmigd1 acts causally upstream of or within intestinal epithelial cell migration [PMID 33129760]
- Tmigd1 acts causally upstream of or within obsolete regulation of cyclin-dependent protein kinase activity (occurs in cellular_component; input Cdkn1a; input Cdk1; input Cdkn1b; input Mapk14) [PMID 33129760]
- Tmigd1 acts causally upstream of or within intracellular protein localization (occurs in brush border; input Actb; input Vil1; input Prkci) [PMID 33129760]
- Tmigd1 acts causally upstream of or within cell aggregation [PMID 26342724]
- Tmigd1 acts causally upstream of or within cell migration [PMID 26342724]
- Tmigd1 acts causally upstream of or within cellular response to hydroperoxide [PMID 26342724]
- Tmigd1 acts causally upstream of or within response to nutrient [PMID 26342724]
- Tmigd1 has protein homodimerization activity; input Tmigd1 [PMID 26342724]
Other statements:
- Tmigd1 (located in adherens junction (part of intestinal epithelial cell)) [PMID 33129760]